Anandamide (cpd08505) in ModelSEED biochemistry

formula C22H37NO2, charge 0, mass 347.0; SMILES CCCCC/C=C\C/C=C\C/C=C\C/C=C\CCCC(=O)NCCO; InChIKey LGEQQWMQCRIYKG-DOFZRALJSA-N

Synonyms: (5Z,8Z,11Z,14Z)-N-(2-hydroxyethyl)-5,8,11,14-eicosatetraenamide; (5Z,8Z,11Z,14Z)-N-(2-hydroxyethyl)icosa-5,8,11,14-tetraenamide; (all-Z)-N-(2-hydroxyethyl)-5,8,11,14-eicosatetraenamide; N-arachidonoyl ethanolamine; AEA; AnNH; Anandamide (20.4, N-6); Anandamide(20:4, N-6)

KEGG C11695; MetaCyc CPD-7598; ChEBI 2700

Formed in:
- H2O + N-(5Z,8Z,11Z,14Z-eicosatetraenoyl)-sn-glycero-3-phosphoethanolamine <=> H+ + Glycerol-3-phosphate + Anandamide (rxn52082)
- H2O + N-(5Z,8Z,11Z,14Z-eicosatetraenoyl)-1,2-di-(9Z-octadecenoyl)-sn-glycero-3-phosphoethanolamine <=> H+ + Anandamide + 1,2-(9Z-octadecenoyl)-sn-glycero-3-phosphate (rxn52104)
- H2O + N-(5Z,8Z,11Z,14Z-eicosatetraenoyl)-1-(9Z-octadecenoyl)-sn-glycero-3-phosphoethanolamine <=> H+ + 1-Acyl-sn-glycerol 3-phosphate + Anandamide (rxn52108)
- H2O + 1-O-(1Z-octadecenyl)-sn-glycero-3-phospho-(N-5Z,8Z,11Z,14Z-eicosatetraenoyl)-ethanolamine <=> H+ + Anandamide + 1-O-(1Z-octadecenyl)-sn-glycero-3-phosphate (rxn53443)
- H2O + Phospho-anandamide => Phosphate + Anandamide (rxn54114)
- H2O + N-(5Z,8Z,11Z,14Z-eicosatetraenoyl)-1,2-diacyl-sn-glycero-3-phosphoethanolamine <=> H+ + Anandamide + a 1,2-diacyl-sn-glycero-3-phosphate (rxn54118)
- H2O + an N-arachidonoyl-phosphatidylethanolamine <=> H+ + Anandamide + L-PHOSPHATIDATE (rxn58896)
- H2O + an N-(arachidonoyl)ethanolamine plasmalogen <=> H+ + Anandamide + a 2-acyl-1-Z-alk-1-enyl-sn-glycerol 3-phosphoate (rxn59186)
- H2O + an N-arachidonoyl-2-lysophosphatidylethanolamine <=> H+ + Anandamide + ACYL-SN-GLYCEROL-3P (rxn59706)
- H2O + a 2-lyso-(N-arachidonoyl)ethanolamine plasmalogen <=> H+ + Anandamide + 1-Alkenyl-phosphoglycerol (rxn60307)
Consumed in:
- H2O + Anandamide <=> Aminoethanol + Arachidonate (rxn16378, EC 3.5.1.99)
- Anandamide + 1,2-(9Z-octadecenoyl)-sn-glycero-3-phosphocholine <=> 2-[(5Z,8Z,11Z,14Z)-eicosatetraenoylamino]ethyl (9Z)-octadecenoate + (9Z-octadecenoyl)-sn-glycero-3-phosphocholine (rxn50868)
- O2 + Anandamide + reduced [NADPH--hemoprotein reductase] <=> H2O + H+ + N-(8,9-epoxy-5Z,11Z,14Z-eicosatrienoyl)-ethanolamine + oxidized [NADPH--hemoprotein reductase] (rxn53430)
- O2 + Anandamide + reduced [NADPH--hemoprotein reductase] <=> H2O + H+ + N-(11,12-epoxy-5Z,8Z,14Z-eicosatrienoyl)-ethanolamine + oxidized [NADPH--hemoprotein reductase] (rxn53431)
- O2 + Anandamide + reduced [NADPH--hemoprotein reductase] <=> H2O + H+ + N-(14,15-epoxy-5Z,8Z,11Z-eicosatrienoyl)-ethanolamine + oxidized [NADPH--hemoprotein reductase] (rxn53432)
- O2 + Anandamide + reduced [NADPH--hemoprotein reductase] <=> H2O + H+ + N-(20-hydroxy-5Z,8Z,11Z,14Z-eicosatetraenoyl)-ethanolamine + oxidized [NADPH--hemoprotein reductase] (rxn53433)
- O2 + Anandamide + reduced [NADPH--hemoprotein reductase] <=> H2O + H+ + N-(5,6-epoxy-8Z,11Z,14Z-eicosatrienoyl)-ethanolamine + oxidized [NADPH--hemoprotein reductase] (rxn53434)
- O2 + Anandamide + Reduced flavin <=> H2O + H+ + Flavin + N-(8,9-epoxy-5Z,11Z,14Z-eicosatrienoyl)-ethanolamine (rxn57089)
- O2 + Anandamide => (5S)-5-hydroperoxyanandamide (rxn57190)
- O2 + Anandamide => (15S)-hydroperoxyanandamide (rxn58768)
- O2 + Anandamide + Reduced flavin <=> H2O + H+ + Flavin + N-(11,12-epoxy-5Z,8Z,14Z-eicosatrienoyl)-ethanolamine (rxn58890)
- O2 + Anandamide => (12S)-hydroperoxyandamide (rxn59093)
- O2 + Anandamide + Reduced flavin <=> H2O + H+ + Flavin + N-(14,15-epoxy-5Z,8Z,11Z-eicosatrienoyl)-ethanolamine (rxn59885)
- O2 + Anandamide + Reduced flavin <=> H2O + H+ + Flavin + N-(20-hydroxy-5Z,8Z,11Z,14Z-eicosatetraenoyl)-ethanolamine (rxn60655)